Dexamethasone (part 6 of 23)
Mus musculus, Comparative Toxicogenomics Database, MeSH D003907

- EGF protein inhibits the reaction [[Dexamethasone co-treated with Rosiglitazone co-treated with 1-Methyl-3-isobutylxanthine co-treated with INS1 protein] results in increased expression of ORM3 mRNA] (PMID 16054899)
- EGF protein inhibits the reaction [[Dexamethasone co-treated with Rosiglitazone co-treated with 1-Methyl-3-isobutylxanthine co-treated with INS1 protein] results in increased expression of SCD1 mRNA] (PMID 16054899)
- EGF protein inhibits the reaction [[Dexamethasone co-treated with Rosiglitazone co-treated with 1-Methyl-3-isobutylxanthine co-treated with INS1 protein] results in increased expression of SLC4A4 mRNA] (PMID 16054899)
- EGF protein inhibits the reaction [[Dexamethasone co-treated with Rosiglitazone co-treated with 1-Methyl-3-isobutylxanthine co-treated with INS1 protein] results in increased expression of SREBF1 mRNA] (PMID 16054899)
- EGF protein inhibits the reaction [[Dexamethasone co-treated with Rosiglitazone co-treated with 1-Methyl-3-isobutylxanthine co-treated with INS1 protein] results in increased expression of TEAD4 mRNA] (PMID 16054899)
- EGF protein inhibits the reaction [[Dexamethasone co-treated with Rosiglitazone co-treated with 1-Methyl-3-isobutylxanthine co-treated with INS1 protein] results in increased expression of XDH mRNA] (PMID 16054899)
- EGF protein promotes the reaction [Tetrachlorodibenzodioxin inhibits the reaction [[Dexamethasone co-treated with 1-Methyl-3-isobutylxanthine] results in increased expression of PPARG protein]] (PMID 16971554)
- EGF protein promotes the reaction [Vanadates inhibits the reaction [[Dexamethasone co-treated with 1-Methyl-3-isobutylxanthine] results in increased expression of PPARG protein]] (PMID 16971554)
- methyl-beta-cyclodextrin inhibits the reaction [EGF protein promotes the reaction [Tetrachlorodibenzodioxin inhibits the reaction [[Dexamethasone co-treated with 1-Methyl-3-isobutylxanthine] results in increased expression of PPARG protein]]] (PMID 16971554)
- [Tetrachlorodibenzodioxin co-treated with EGF protein] inhibits the reaction [[Dexamethasone co-treated with Rosiglitazone co-treated with 1-Methyl-3-isobutylxanthine co-treated with INS1 protein] results in decreased expression of EMP1 mRNA] (PMID 16054899)
- [Tetrachlorodibenzodioxin co-treated with EGF protein] inhibits the reaction [[Dexamethasone co-treated with Rosiglitazone co-treated with 1-Methyl-3-isobutylxanthine co-treated with INS1 protein] results in decreased expression of IFI47 mRNA] (PMID 16054899)
- [Tetrachlorodibenzodioxin co-treated with EGF protein] inhibits the reaction [[Dexamethasone co-treated with Rosiglitazone co-treated with 1-Methyl-3-isobutylxanthine co-treated with INS1 protein] results in decreased expression of IFNAR2 mRNA] (PMID 16054899)
- [Tetrachlorodibenzodioxin co-treated with EGF protein] inhibits the reaction [[Dexamethasone co-treated with Rosiglitazone co-treated with 1-Methyl-3-isobutylxanthine co-treated with INS1 protein] results in decreased expression of KLF4 mRNA] (PMID 16054899)
- [Tetrachlorodibenzodioxin co-treated with EGF protein] inhibits the reaction [[Dexamethasone co-treated with Rosiglitazone co-treated with 1-Methyl-3-isobutylxanthine co-treated with INS1 protein] results in decreased expression of TIMP1 mRNA] (PMID 16054899)
- [Tetrachlorodibenzodioxin co-treated with EGF protein] inhibits the reaction [[Dexamethasone co-treated with Rosiglitazone co-treated with 1-Methyl-3-isobutylxanthine co-treated with INS1 protein] results in increased expression of ENPP2 mRNA] (PMID 16054899)
- [Tetrachlorodibenzodioxin co-treated with EGF protein] inhibits the reaction [[Dexamethasone co-treated with Rosiglitazone co-treated with 1-Methyl-3-isobutylxanthine co-treated with INS1 protein] results in increased expression of EPHX2 mRNA] (PMID 16054899)
- [Tetrachlorodibenzodioxin co-treated with EGF protein] inhibits the reaction [[Dexamethasone co-treated with Rosiglitazone co-treated with 1-Methyl-3-isobutylxanthine co-treated with INS1 protein] results in increased expression of FABP4 mRNA] (PMID 16054899)
- [Tetrachlorodibenzodioxin co-treated with EGF protein] inhibits the reaction [[Dexamethasone co-treated with Rosiglitazone co-treated with 1-Methyl-3-isobutylxanthine co-treated with INS1 protein] results in increased expression of FGFR2 mRNA] (PMID 16054899)
- [Tetrachlorodibenzodioxin co-treated with EGF protein] inhibits the reaction [[Dexamethasone co-treated with Rosiglitazone co-treated with 1-Methyl-3-isobutylxanthine co-treated with INS1 protein] results in increased expression of GADD45G mRNA] (PMID 16054899)
- [Tetrachlorodibenzodioxin co-treated with EGF protein] inhibits the reaction [[Dexamethasone co-treated with Rosiglitazone co-treated with 1-Methyl-3-isobutylxanthine co-treated with INS1 protein] results in increased expression of HP mRNA] (PMID 16054899)
- [Tetrachlorodibenzodioxin co-treated with EGF protein] inhibits the reaction [[Dexamethasone co-treated with Rosiglitazone co-treated with 1-Methyl-3-isobutylxanthine co-treated with INS1 protein] results in increased expression of IGFBP3 mRNA] (PMID 16054899)
- [Tetrachlorodibenzodioxin co-treated with EGF protein] inhibits the reaction [[Dexamethasone co-treated with Rosiglitazone co-treated with 1-Methyl-3-isobutylxanthine co-treated with INS1 protein] results in increased expression of IGFBP5 mRNA] (PMID 16054899)
- [Tetrachlorodibenzodioxin co-treated with EGF protein] inhibits the reaction [[Dexamethasone co-treated with Rosiglitazone co-treated with 1-Methyl-3-isobutylxanthine co-treated with INS1 protein] results in increased expression of MAPK4 mRNA] (PMID 16054899)
- [Tetrachlorodibenzodioxin co-treated with EGF protein] inhibits the reaction [[Dexamethasone co-treated with Rosiglitazone co-treated with 1-Methyl-3-isobutylxanthine co-treated with INS1 protein] results in increased expression of NAMPT mRNA] (PMID 16054899)
- [Tetrachlorodibenzodioxin co-treated with EGF protein] inhibits the reaction [[Dexamethasone co-treated with Rosiglitazone co-treated with 1-Methyl-3-isobutylxanthine co-treated with INS1 protein] results in increased expression of PLIN2 mRNA] (PMID 16054899)
- [Tetrachlorodibenzodioxin co-treated with EGF protein] inhibits the reaction [[Dexamethasone co-treated with Rosiglitazone co-treated with 1-Methyl-3-isobutylxanthine co-treated with INS1 protein] results in increased expression of PPARG mRNA] (PMID 16054899)
- [Tetrachlorodibenzodioxin co-treated with EGF protein] inhibits the reaction [[Dexamethasone co-treated with Rosiglitazone co-treated with 1-Methyl-3-isobutylxanthine co-treated with INS1 protein] results in increased expression of PTP4A1 mRNA] (PMID 16054899)
- [Tetrachlorodibenzodioxin co-treated with EGF protein] inhibits the reaction [[Dexamethasone co-treated with Rosiglitazone co-treated with 1-Methyl-3-isobutylxanthine co-treated with INS1 protein] results in increased expression of TOB1 mRNA] (PMID 16054899)
- U 0126 inhibits the reaction [EGF protein promotes the reaction [Tetrachlorodibenzodioxin inhibits the reaction [[Dexamethasone co-treated with 1-Methyl-3-isobutylxanthine] results in increased expression of PPARG protein]]] (PMID 16971554)
- Dexamethasone inhibits the reaction [[Ovalbumin co-treated with aluminum sulfate] results in increased expression of EIF2S1 mRNA] (PMID 27660012)
- PIK3R1 protein affects the reaction [Dexamethasone results in increased phosphorylation of EIF2S1 protein] (PMID 33567340)
- 14-deoxy-11,12-didehydroandrographolide inhibits the reaction [[1-Methyl-3-isobutylxanthine co-treated with Dexamethasone co-treated with INS1 protein] results in increased phosphorylation of EIF4EBP1 protein] (PMID 30248417)
- [1-Methyl-3-isobutylxanthine co-treated with Dexamethasone co-treated with INS1 protein] results in increased phosphorylation of EIF4EBP1 protein (PMID 30248417)
- Dexamethasone inhibits the reaction [INS1 protein results in increased phosphorylation of EIF4EBP1 protein] (PMID 33567340)
- dorsomorphin inhibits the reaction [14-deoxy-11,12-didehydroandrographolide inhibits the reaction [[1-Methyl-3-isobutylxanthine co-treated with Dexamethasone co-treated with INS1 protein] results in increased phosphorylation of EIF4EBP1 protein]] (PMID 30248417)
- PIK3R1 protein affects the reaction [Dexamethasone inhibits the reaction [INS1 protein results in increased phosphorylation of EIF4EBP1 protein]] (PMID 33567340)
- [1-Methyl-3-isobutylxanthine co-treated with Dexamethasone co-treated with INS protein] results in increased expression of ELMOD3 mRNA (PMID 24848799)
- [Dexamethasone co-treated with Norepinephrine] results in increased expression of ELOVL3 mRNA (PMID 17726147)
- [Roscovitine co-treated with Dexamethasone co-treated with 1-Methyl-3-isobutylxanthine co-treated with INS1 protein] results in increased expression of ELOVL3 mRNA (PMID 34323617)
- [Rosiglitazone co-treated with Dexamethasone co-treated with 1-Methyl-3-isobutylxanthine co-treated with INS1 protein] results in increased expression of ELOVL3 mRNA (PMID 34323617)
- Rosiglitazone promotes the reaction [[Dexamethasone co-treated with Norepinephrine] results in increased expression of ELOVL3 mRNA] (PMID 17726147)
- [tetrabromobisphenol A co-treated with Dexamethasone co-treated with 1-Methyl-3-isobutylxanthine co-treated with INS1 protein] results in increased expression of ELOVL3 mRNA (PMID 34323617)
- [triphenyl phosphate co-treated with Dexamethasone co-treated with 1-Methyl-3-isobutylxanthine co-treated with INS1 protein] results in increased expression of ELOVL3 mRNA (PMID 34323617)
- [Dexamethasone co-treated with Rosiglitazone co-treated with 1-Methyl-3-isobutylxanthine co-treated with INS1 protein] results in increased expression of ELOVL6 mRNA (PMID 16054899)
- [Dexamethasone co-treated with Rosiglitazone co-treated with 1-Methyl-3-isobutylxanthine co-treated with INS1 protein] results in increased expression of EMB mRNA (PMID 16054899)
- [Dexamethasone co-treated with Rosiglitazone co-treated with 1-Methyl-3-isobutylxanthine co-treated with INS1 protein] results in decreased expression of EMP1 mRNA (PMID 16054899)
- Tetrachlorodibenzodioxin inhibits the reaction [[Dexamethasone co-treated with Rosiglitazone co-treated with 1-Methyl-3-isobutylxanthine co-treated with INS1 protein] results in decreased expression of EMP1 mRNA] (PMID 16054899)
- [1-Methyl-3-isobutylxanthine co-treated with Dexamethasone co-treated with INS protein] results in increased expression of ENDOG mRNA (PMID 24848799)
- [Dexamethasone co-treated with Rosiglitazone co-treated with 1-Methyl-3-isobutylxanthine co-treated with INS1 protein] results in increased expression of ENPP2 mRNA (PMID 16054899)
- Tetrachlorodibenzodioxin inhibits the reaction [[Dexamethasone co-treated with Rosiglitazone co-treated with 1-Methyl-3-isobutylxanthine co-treated with INS1 protein] results in increased expression of ENPP2 mRNA] (PMID 16054899)
- EOMES protein affects the susceptibility to Dexamethasone (PMID 26415720)
- Dexamethasone promotes the reaction [EP300 protein binds to FOXO3 gene] (PMID 26758684)
- Dexamethasone promotes the reaction [EP300 protein binds to PIK3R1 enhancer] (PMID 33567340)
- EP300 protein affects the reaction [Dexamethasone results in increased expression of PIK3R1 protein] (PMID 33567340)
- [Dexamethasone co-treated with Rosiglitazone co-treated with 1-Methyl-3-isobutylxanthine co-treated with INS1 protein] results in increased expression of EPHX2 mRNA (PMID 16054899)
- Tetrachlorodibenzodioxin inhibits the reaction [[Dexamethasone co-treated with Rosiglitazone co-treated with 1-Methyl-3-isobutylxanthine co-treated with INS1 protein] results in increased expression of EPHX2 mRNA] (PMID 16054899)
- [Dexamethasone co-treated with Curcumin] inhibits the reaction [[Ovalbumin co-treated with lipopolysaccharide, Escherichia coli O111 B4] results in increased activity of EPX protein] (PMID 34998855)
- Dexamethasone inhibits the reaction [[Ovalbumin co-treated with lipopolysaccharide, Escherichia coli O111 B4] results in increased activity of EPX protein] (PMID 34998855)
- Dexamethasone inhibits the reaction [[Ovalbumin co-treated with aluminum sulfate] results in increased expression of ERN1 mRNA] (PMID 27660012)
- Dexamethasone inhibits the reaction [[Ovalbumin co-treated with aluminum sulfate] results in increased expression of ERN1 protein] (PMID 27660012)
- [Dexamethasone co-treated with 1-Methyl-3-isobutylxanthine co-treated with INS protein] results in increased expression of ESR1 mRNA (PMID 28849599)
- [Dexamethasone co-treated with Ascorbic Acid co-treated with beta-glycerophosphoric acid] affects the expression of ESR1 protein (PMID 28921615)
- Diethylhexyl Phthalate affects the reaction [[Dexamethasone co-treated with Ascorbic Acid co-treated with beta-glycerophosphoric acid] affects the expression of ESR1 protein] (PMID 28921615)
- [[INS protein co-treated with 1-Methyl-3-isobutylxanthine co-treated with Dexamethasone] co-treated with Diethylstilbestrol] results in decreased activity of ESR1 protein (PMID 26944108)
- mono-(2-ethylhexyl)phthalate affects the reaction [[Dexamethasone co-treated with Ascorbic Acid co-treated with beta-glycerophosphoric acid] affects the expression of ESR1 protein] (PMID 28921615)
- Fulvestrant inhibits the reaction [[[INS protein co-treated with 1-Methyl-3-isobutylxanthine co-treated with Dexamethasone] co-treated with bisphenol A] results in increased activity of ESR2 protein] (PMID 26944108)
- [[INS protein co-treated with 1-Methyl-3-isobutylxanthine co-treated with Dexamethasone] co-treated with bisphenol A] results in increased activity of ESR2 protein (PMID 26944108)
- [[INS protein co-treated with 1-Methyl-3-isobutylxanthine co-treated with Dexamethasone] co-treated with Diethylstilbestrol] results in decreased activity of ESR2 protein (PMID 26944108)
- [1-Methyl-3-isobutylxanthine co-treated with Dexamethasone co-treated with INS protein] results in increased expression of ETFDH mRNA (PMID 24848799)
- Dexamethasone inhibits the reaction [[Shiga Toxin 2 co-treated with Lipopolysaccharides] results in increased expression of F3 mRNA] (PMID 21731756)
- [1-Methyl-3-isobutylxanthine co-treated with Dexamethasone co-treated with INS1 protein] results in increased expression of FABP3 mRNA (PMID 23428407)
- [15-deoxy-delta(12,14)-prostaglandin J2 co-treated with Dexamethasone co-treated with 1-Methyl-3-isobutylxanthine co-treated with INS1 protein] results in increased expression of FABP4 mRNA (PMID 34323617)
- [1-Methyl-3-isobutylxanthine co-treated with Dexamethasone co-treated with INS1 protein] results in increased expression of FABP4 mRNA (PMID 23428407, 39842701)
- [1-Methyl-3-isobutylxanthine co-treated with Dexamethasone co-treated with INS1 protein] results in increased expression of FABP4 protein (PMID 25559859, 31470850)
- [1-Methyl-3-isobutylxanthine co-treated with Dexamethasone co-treated with INS protein] results in increased expression of FABP4 mRNA (PMID 24848799)
- 2,2',3',4,4',5-hexachlorobiphenyl promotes the reaction [[Dexamethasone co-treated with INS1 protein co-treated with 1-Methyl-3-isobutylxanthine] results in increased expression of FABP4 protein] (PMID 29704545)
- 2,2',4,4',5-brominated diphenyl ether promotes the reaction [[Dexamethasone co-treated with 1-Methyl-3-isobutylxanthine co-treated with INS protein] results in increased expression of FABP4 mRNA] (PMID 30903904)
- 2-chloro-5-nitrobenzanilide inhibits the reaction [[Dexamethasone co-treated with INS1 protein co-treated with 1-Methyl-3-isobutylxanthine co-treated with perfluorooctanoic acid] results in increased expression of FABP4 mRNA] (PMID 29094436)
- [2-ethylhexyldiphenylphosphate co-treated with Dexamethasone co-treated with 1-Methyl-3-isobutylxanthine co-treated with INS1 protein] results in increased expression of FABP4 mRNA (PMID 36764644)
- [2-ethylhexyldiphenylphosphate co-treated with Dexamethasone co-treated with 1-Methyl-3-isobutylxanthine co-treated with INS1 protein] results in increased expression of FABP4 protein (PMID 36764644)
- 3,5,6-trichloro-2-pyridinol promotes the reaction [[Dexamethasone co-treated with 1-Methyl-3-isobutylxanthine co-treated with INS1 protein] results in increased expression of FABP4 mRNA] (PMID 32017950)
- 3,5,6-trichloro-2-pyridinol promotes the reaction [[Dexamethasone co-treated with 1-Methyl-3-isobutylxanthine co-treated with INS1 protein] results in increased expression of FABP4 protein] (PMID 32017950)
- 4-(3-(2-propyl-3-hydroxy-4-acetyl)phenoxy)propyloxyphenoxy acetic acid promotes the reaction [[Dexamethasone co-treated with INS protein co-treated with 1-Methyl-3-isobutylxanthine] results in increased expression of FABP4 mRNA] (PMID 15273253)
- [Ascorbic Acid co-treated with beta-glycerophosphoric acid co-treated with Dexamethasone co-treated with INS1 protein co-treated with Firemaster 550] results in increased expression of FABP4 mRNA (PMID 25062436)
- [Ascorbic Acid co-treated with beta-glycerophosphoric acid co-treated with Dexamethasone co-treated with INS1 protein co-treated with triphenyl phosphate] results in increased expression of FABP4 mRNA (PMID 25062436)
- [Ascorbic Acid co-treated with beta-glycerophosphoric acid co-treated with Dexamethasone co-treated with INS protein] results in increased expression of FABP4 mRNA (PMID 32473317)
- bisphenol A diglycidyl ether inhibits the reaction [Dexamethasone results in increased expression of FABP4 mRNA] (PMID 31709877)
- bisphenol A inhibits the reaction [[INS protein co-treated with Dexamethasone co-treated with 1-Methyl-3-isobutylxanthine] results in increased expression of FABP4 mRNA] (PMID 22197818)
- bisphenol A promotes the reaction [Dexamethasone results in increased expression of FABP4 protein] (PMID 25068083)
- [bisphenol S co-treated with Dexamethasone co-treated with 1-Methyl-3-isobutylxanthine co-treated with INS1 protein] affects the expression of FABP4 protein (PMID 32220626)
- boric acid inhibits the reaction [[Dexamethasone co-treated with 1-Methyl-3-isobutylxanthine co-treated with INS protein] results in increased expression of FABP4 mRNA] (PMID 28285642)
- boric acid inhibits the reaction [[Dexamethasone co-treated with 1-Methyl-3-isobutylxanthine co-treated with INS protein] results in increased expression of FABP4 protein] (PMID 28285642)
- butylparaben promotes the reaction [Dexamethasone results in increased expression of FABP4 mRNA] (PMID 22956630)
- cannabidiolic acid promotes the reaction [[INS protein co-treated with Dexamethasone co-treated with 1-Methyl-3-isobutylxanthine] results in increased expression of FABP4 mRNA] (PMID 30611848)
- cannabigerolic acid promotes the reaction [[INS protein co-treated with Dexamethasone co-treated with 1-Methyl-3-isobutylxanthine] results in increased expression of FABP4 mRNA] (PMID 30611848)
- cannabigerol promotes the reaction [[INS protein co-treated with Dexamethasone co-treated with 1-Methyl-3-isobutylxanthine] results in increased expression of FABP4 mRNA] (PMID 30611848)
- Chlorpyrifos promotes the reaction [[Dexamethasone co-treated with 1-Methyl-3-isobutylxanthine co-treated with INS1 protein] results in increased expression of FABP4 mRNA] (PMID 32017950)
- Chlorpyrifos promotes the reaction [[Dexamethasone co-treated with 1-Methyl-3-isobutylxanthine co-treated with INS1 protein] results in increased expression of FABP4 protein] (PMID 32017950)
- d,d-T80-prallethrin promotes the reaction [[Ascorbic Acid co-treated with beta-glycerophosphoric acid co-treated with Dexamethasone co-treated with INS protein] results in increased expression of FABP4 mRNA] (PMID 32473317)
- [Dexamethasone co-treated with 1-Methyl-3-isobutylxanthine co-treated with INS1 protein] results in increased expression of FABP4 mRNA (PMID 32017950, 34302803)
- [Dexamethasone co-treated with 1-Methyl-3-isobutylxanthine co-treated with INS1 protein] results in increased expression of FABP4 protein (PMID 32017950)
- [Dexamethasone co-treated with 1-Methyl-3-isobutylxanthine co-treated with INS protein] results in increased expression of FABP4 mRNA (PMID 27273607, 28031460, 28285642)
- [Dexamethasone co-treated with 1-Methyl-3-isobutylxanthine co-treated with INS protein] results in increased expression of FABP4 protein (PMID 27273607, 28285642)
- [Dexamethasone co-treated with INS1 protein co-treated with 1-Methyl-3-isobutylxanthine co-treated with perfluorooctanoic acid] results in increased expression of FABP4 mRNA (PMID 29094436)
- [Dexamethasone co-treated with INS1 protein co-treated with 1-Methyl-3-isobutylxanthine] results in increased expression of FABP4 protein (PMID 29704545)
- [Dexamethasone co-treated with INS1 protein] results in increased expression of FABP4 mRNA (PMID 9543393)
- [Dexamethasone co-treated with Rosiglitazone co-treated with 1-Methyl-3-isobutylxanthine co-treated with INS1 protein] results in increased expression of FABP4 mRNA (PMID 16054899)
- Diethylhexyl Phthalate promotes the reaction [[INS protein co-treated with Dexamethasone co-treated with 1-Methyl-3-isobutylxanthine] results in increased expression of FABP4 mRNA] (PMID 22197818)
- Glycyrrhizic Acid inhibits the reaction [[Dexamethasone co-treated with 1-Methyl-3-isobutylxanthine co-treated with INS1 protein] results in increased expression of FABP4 mRNA] (PMID 34302803)
- GW0072 promotes the reaction [[Dexamethasone co-treated with INS protein co-treated with 1-Methyl-3-isobutylxanthine] results in increased expression of FABP4 mRNA] (PMID 15273253)
- GW 2331 promotes the reaction [[Dexamethasone co-treated with INS protein co-treated with 1-Methyl-3-isobutylxanthine] results in increased expression of FABP4 mRNA] (PMID 15273253)
- [INS1 protein co-treated with Dexamethasone co-treated with 1-Methyl-3-isobutylxanthine] results in increased expression of FABP4 mRNA (PMID 26972250)
- [INS1 protein co-treated with Dexamethasone co-treated with 1-Methyl-3-isobutylxanthine] results in increased expression of FABP4 protein (PMID 27163856, 30446312)
- [INS1 protein co-treated with Dexamethasone] results in increased expression of FABP4 mRNA (PMID 11812925)
- [INS protein co-treated with Dexamethasone co-treated with 1-Methyl-3-isobutylxanthine] results in increased expression of FABP4 mRNA (PMID 30611848, 31009676)
- (+)-JQ1 compound inhibits the reaction [[INS1 protein co-treated with Dexamethasone co-treated with 1-Methyl-3-isobutylxanthine] results in increased expression of FABP4 mRNA] (PMID 26972250)
- (+)-JQ1 compound inhibits the reaction [Rosiglitazone promotes the reaction [[INS1 protein co-treated with Dexamethasone co-treated with 1-Methyl-3-isobutylxanthine] results in increased expression of FABP4 mRNA]] (PMID 26972250)
- [licarin A affects the susceptibility to [INS protein co-treated with 1-Methyl-3-isobutylxanthine co-treated with Dexamethasone]] which results in increased expression of FABP4 mRNA (PMID 29288687)
- MIR155 inhibits the reaction [[2-ethylhexyldiphenylphosphate co-treated with Dexamethasone co-treated with 1-Methyl-3-isobutylxanthine co-treated with INS1 protein] results in increased expression of FABP4 mRNA] (PMID 36764644)
- Pioglitazone promotes the reaction [[Ascorbic Acid co-treated with beta-glycerophosphoric acid co-treated with Dexamethasone co-treated with INS protein] results in increased expression of FABP4 mRNA] (PMID 32473317)
- Pioglitazone promotes the reaction [[Dexamethasone co-treated with INS protein co-treated with 1-Methyl-3-isobutylxanthine] results in increased expression of FABP4 mRNA] (PMID 15273253)
- [quinoxyfen co-treated with Dexamethasone co-treated with 1-Methyl-3-isobutylxanthine co-treated with INS1 protein] results in increased expression of FABP4 mRNA (PMID 34323617)
- Raloxifene Hydrochloride affects the reaction [[1-Methyl-3-isobutylxanthine co-treated with Dexamethasone co-treated with INS1 protein] results in increased expression of FABP4 protein] (PMID 31470850)
- [Rosiglitazone affects the susceptibility to [INS protein co-treated with 1-Methyl-3-isobutylxanthine co-treated with Dexamethasone]] which results in decreased expression of FABP4 mRNA (PMID 29288687)
- [Rosiglitazone co-treated with 1-Methyl-3-isobutylxanthine co-treated with Dexamethasone co-treated with INS1 protein] results in increased expression of FABP4 mRNA (PMID 23086663)
- [Rosiglitazone co-treated with Dexamethasone co-treated with 1-Methyl-3-isobutylxanthine co-treated with INS1 protein] results in increased expression of FABP4 mRNA (PMID 34323617)
- Rosiglitazone promotes the reaction [[Ascorbic Acid co-treated with beta-glycerophosphoric acid co-treated with Dexamethasone co-treated with INS protein] results in increased expression of FABP4 mRNA] (PMID 32473317)
- Rosiglitazone promotes the reaction [[Dexamethasone co-treated with INS1 protein co-treated with 1-Methyl-3-isobutylxanthine] results in increased expression of FABP4 mRNA] (PMID 29094436)
- Rosiglitazone promotes the reaction [[Dexamethasone co-treated with INS protein co-treated with 1-Methyl-3-isobutylxanthine] results in increased expression of FABP4 mRNA] (PMID 15273253)
- Rosiglitazone promotes the reaction [[INS1 protein co-treated with Dexamethasone co-treated with 1-Methyl-3-isobutylxanthine] results in increased expression of FABP4 mRNA] (PMID 26972250)
- Rosiglitazone promotes the reaction [[INS protein co-treated with Dexamethasone co-treated with 1-Methyl-3-isobutylxanthine] results in increased expression of FABP4 mRNA] (PMID 30611848)
- rotenoisin A inhibits the reaction [[INS1 protein co-treated with Dexamethasone co-treated with 1-Methyl-3-isobutylxanthine] results in increased expression of FABP4 protein] (PMID 30446312)
- Silybin inhibits the reaction [[1-Methyl-3-isobutylxanthine co-treated with Dexamethasone co-treated with INS1 protein] results in increased expression of FABP4 protein] (PMID 25559859)
- sodium arsenite inhibits the reaction [[INS1 protein co-treated with Dexamethasone] results in increased expression of FABP4 mRNA] (PMID 11812925)
- sodium pentaborate inhibits the reaction [[Dexamethasone co-treated with 1-Methyl-3-isobutylxanthine co-treated with INS protein] results in increased expression of FABP4 mRNA] (PMID 28285642)
- sodium pentaborate inhibits the reaction [[Dexamethasone co-treated with 1-Methyl-3-isobutylxanthine co-treated with INS protein] results in increased expression of FABP4 protein] (PMID 28285642)
- T 0070907 inhibits the reaction [[Rosiglitazone co-treated with 1-Methyl-3-isobutylxanthine co-treated with Dexamethasone co-treated with INS1 protein] results in increased expression of FABP4 mRNA] (PMID 23086663)
- T 0070907 inhibits the reaction [[triflumizol co-treated with 1-Methyl-3-isobutylxanthine co-treated with Dexamethasone co-treated with INS1 protein] results in increased expression of FABP4 mRNA] (PMID 23086663)
- [tetrabromobisphenol A co-treated with Dexamethasone co-treated with 1-Methyl-3-isobutylxanthine co-treated with INS1 protein] results in increased expression of FABP4 mRNA (PMID 34323617)
- tetrabromobisphenol A promotes the reaction [[Ascorbic Acid co-treated with beta-glycerophosphoric acid co-treated with Dexamethasone co-treated with INS protein] results in increased expression of FABP4 mRNA] (PMID 32473317)
- Tetrachlorodibenzodioxin inhibits the reaction [[Dexamethasone co-treated with Rosiglitazone co-treated with 1-Methyl-3-isobutylxanthine co-treated with INS1 protein] results in increased expression of FABP4 mRNA] (PMID 16054899)
- TGFB1 inhibits the reaction [[Dexamethasone co-treated with INS1 protein] results in increased expression of FABP4 mRNA] (PMID 9543393)
- TNF inhibits the reaction [[Dexamethasone co-treated with INS1 protein] results in increased expression of FABP4 mRNA] (PMID 9543393)
- tributyltin promotes the reaction [[INS protein co-treated with Dexamethasone co-treated with 1-Methyl-3-isobutylxanthine] results in increased expression of FABP4 mRNA] (PMID 22197818)
- [triflumizol co-treated with 1-Methyl-3-isobutylxanthine co-treated with Dexamethasone co-treated with INS1 protein] results in increased expression of FABP4 mRNA (PMID 23086663)
- [triphenyl phosphate co-treated with Dexamethasone co-treated with 1-Methyl-3-isobutylxanthine co-treated with INS1 protein] results in increased expression of FABP4 mRNA (PMID 34323617)
- triphenyltin chloride promotes the reaction [Dexamethasone results in increased expression of FABP4 protein] (PMID 37142754)
- triphenyltin hydroxide promotes the reaction [[Ascorbic Acid co-treated with beta-glycerophosphoric acid co-treated with Dexamethasone co-treated with INS protein] results in increased expression of FABP4 mRNA] (PMID 32473317)
- [1-Methyl-3-isobutylxanthine co-treated with Dexamethasone co-treated with INS1 protein] results in increased expression of FABP5 mRNA (PMID 23428407)
- Valproic Acid inhibits the reaction [Dexamethasone results in increased expression of FAM107A mRNA] (PMID 23946490)
- apicidin inhibits the reaction [Dexamethasone results in decreased expression of FAM20C mRNA] (PMID 27645313)
- Valproic Acid inhibits the reaction [Dexamethasone results in decreased expression of FAM20C mRNA] (PMID 27645313)
